MNXR115846: Ala-Gly-Ala-Gly-dipeptidase

Reaction: 2 L-alanylglycine = Ala-Gly-Ala-Gly + H2O
Mass and charge balanced.
Compounds:
- L-alanylglycine (MNXM1368447; chebi:73786), C5H10N2O3, charge 0, SMILES C[C@H]([NH3+])C(=O)NCC(=O)[O-]
- Ala-Gly-Ala-Gly (MNXM15784; chebi:143968), C10H18N4O5, charge 0, SMILES C[C@H](N)C(=O)NCC(=O)N[C@@H](C)C(=O)NCC(=O)O
- H2O (WATER; mnx:WATER), H2O, charge 0, SMILES [H]O[H]
EC numbers: 3.4.14.6 (dipeptidyl-dipeptidase)

The same reaction in each source database:
- MetaCyc DIPEPTIDYL-DIPEPTIDASE-RXN (Ala-Gly-Ala-Gly-dipeptidase; Ala-Gly-Ala-Gly-ligase): H2O + L-ala-Gly-L-Ala-Gly => 2 L-alanyl-glycine
- ModelSEED rxn19569 (Ala-Gly-Ala-Gly-ligase; Ala-Gly-Ala-Gly-dipeptidase; DIPEPTIDYL-DIPEPTIDASE-RXN.c): H2O + ala-gly-ala-gly = 2 L-alanylglycine
